Reaction: alpha-D-glucose 1,6-bisphosphate (MNXM1102141) + H2O (WATER) = alpha-D-glucose 6-phosphate (MNXM1105855) + phosphate (MNXM9)
Mass and charge balanced.
Compounds:
- alpha-D-glucose 1,6-bisphosphate (MNXM1102141; chebi:58392), C6H10O12P2, charge -4, SMILES O=P([O-])([O-])OC[C@H]1O[C@H](OP(=O)([O-])[O-])[C@H](O)[C@@H](O)[C@@H]1O
- H2O (WATER; mnx:WATER), H2O, charge 0, SMILES [H]O[H]
- alpha-D-glucose 6-phosphate (MNXM1105855; chebi:58225), C6H11O9P, charge -2, SMILES O=P([O-])([O-])OC[C@H]1O[C@H](O)[C@H](O)[C@@H](O)[C@@H]1O
- phosphate (MNXM9; chebi:43474), HO4P, charge -2, SMILES [H]OP(=O)([O-])[O-]

The same reaction in each source database:
- SABIO-RK: H2O + alpha-D-Glucose 1,6-bisphosphate = alpha-D-Glucose 6-phosphate + Phosphate

Names: phosphoglucomutase (alpha-D-glucose-1,6-bisphosphate-dependent)
EC numbers: 5.4.2.2 (phosphoglucomutase (alpha-D-glucose-1,6-bisphosphate-dependent))
Source identifiers: SABIO-RK 13348
MetaNetX MNXR131966
